# DVU1156 regulon

Organism: Desulfovibrio vulgaris Hildenborough
Source: RegPrecise 3
Regulator type: Transcription factor
Size: 2 genes in 1 operons
Method: comparative genomics reconstruction; positions are relative to the first gene's start codon

Regulated operons:
Operon amiE-DVU1163
  Sites: CACAAAAGTCGTTGTG at -256 (score 4.9); CACAAACCACGTTGTG at -190 (score 4.5); CATAGATGCATGTCTG at -128 (score 4.3)
  amiE (DVU1164): Formamidase amiF (EC 3.5.1.49)
  DVU1163: major facilitator superfamily protein

Regulator family: Fis
Regulator locus tag: DVU1156
Regulog: DVU1156 - Desulfovibrionales
